Organism: Saccharomyces cerevisiae S288C
Assembly: Heterotrimer

Components:
SSO1 (Protein SSO1, UniProt P32867), 1 copy
SNC2 (Synaptobrevin homolog 2, UniProt P33328), 1 copy
SEC9 (Protein transport protein SEC9, UniProt P40357), 1 copy

Evidence: physical interaction evidence used in manual assertion (ECO:0000353); intact:EBI-16227092
References: PMID 19502581, PMID 11001046, PMID 17090679, PMID 28112172, PMID 16912714, PMID 20521906, PMID 24119662

Complex: Vesicular SNARE complex SSO1-SEC9-SNC2
Complex Portal accession: CPX-5463
Also called: Soluble N-ethylmaleimide-sensitive factor (NSF) attachment receptor complex

An exocytic SNARE complex required for the fusion of post-Golgi secretory vesicles with the plasma membrane and is active primarily in vegetative cells. Mediates membrane fusion through the spontaneous assembly of four complementary SNARE (soluble N-ethylmaleimide-sensitive factor attachment protein receptors) motifs. SNAREs bind to each other in-trans, that is, with SNAREs anchored in each apposed tethered membrane. The assembly process leads to a tight connection between the linked membranes and initiates membrane fusion.

Properties: When interacting sets of SNAREs are combined, the SNARE motifs spontaneously associate to form elongated coiled coils of four intertwined, parallel alpha-helices (a SNAREpin), with each helix being provided by a different SNARE motif. The centre of the bundle contains 16 stacked layers of interacting side chains. These layers are largely hydrophobic, except for a central 0 layer that contains three highly conserved glutamine (Q) residues and one highly conserved arginine (R) residue. SNARE motifs are classified into Qa-, Qb-, Qc- and R-SNAREs and the hetero-oligomeric SNARE complexes that drive membrane fusion require that each parallel four-helix bundles is invariant and contains one each of the Qa-, Qb-, Qc- and R-SNAREs. SEC9 provides both Qb and Qc SNAREpin from its N- and C-terminal SNARE domain respectively. SSO1 contains an autoinhibitory domain that can prevent premature binary SSO1-SEC9 complex assembly.

Gene Ontology: plasma membrane (GO:0005886); vesicle fusion to plasma membrane (GO:0099500); Golgi to plasma membrane transport (GO:0006893); Golgi vesicle fusion to target membrane (GO:0048210); intracellular protein transport (GO:0006886); vesicle fusion (GO:0006906); SNARE complex (GO:0031201)